N-acetyl-L-aspartate(2-)
Type: small molecule
Organism: Homo sapiens
Identifier: CHEBI:16953

Curated causal relations that act on it:
NAALAD2 (N-acetylated-alpha-linked acidic dipeptidase 2) up-regulates the quantity of N-acetyl-L-aspartate(2-) (small molecule) by chemical modification.
  Evidence (PMID 10085079; Homo sapiens): The neuropeptide N-acetyl-L-aspartate-L-glutamate (NAAG)1 is expressed both in the central nervous system and in the periphery. Hydrolysis of the neuropeptide N-acetyl-L-aspartyl-L-glutamate (NAAG) by N-acetylated alpha-linked acidic dipeptidase (NAALADase) to release glutamate may be important in a number of neurodegenerative disorders in which excitotoxic mechanisms are implicated.

NAT8L (N-acetylaspartate synthetase) up-regulates the quantity of N-acetyl-L-aspartate(2-) (small molecule) by chemical modification.
  Evidence (PMID 19524112; Homo sapiens): The biosynthetic enzyme, aspartate-N-acetyltransferase (Asp-NAT; EC 2.3.1.17) is a CNS specific enzyme that catalyzes the transfer of acetate from acetyl-CoA to L-aspartate forming NAA.

Ac-Asp-Glu(3-) (small molecule) up-regulates the quantity of N-acetyl-L-aspartate(2-) (small molecule) as its precursor.
  Evidence (PMID 10085079; Homo sapiens): The neuropeptide N-acetyl-L-aspartate-L-glutamate (NAAG)1 is expressed both in the central nervous system and in the periphery. Hydrolysis of the neuropeptide N-acetyl-L-aspartyl-L-glutamate (NAAG) by N-acetylated alpha-linked acidic dipeptidase (NAALADase) to release glutamate may be important in a number of neurodegenerative disorders in which excitotoxic mechanisms are implicated.

L-aspartate(1-) (small molecule) up-regulates the quantity of N-acetyl-L-aspartate(2-) (small molecule) as its precursor.
  Evidence (PMID 19524112; Homo sapiens): The biosynthetic enzyme, aspartate-N-acetyltransferase (Asp-NAT; EC 2.3.1.17) is a CNS specific enzyme that catalyzes the transfer of acetate from acetyl-CoA to L-aspartate forming NAA.

ASPA (Aspartoacylase) down-regulates the quantity of N-acetyl-L-aspartate(2-) (small molecule) by chemical modification.
  Evidence (PMID 17194761; Homo sapiens): N-acetyl-l-aspartate (NAA) is one of the most abundant amino acid derivatives found in the vertebrate brain, second only to glutamate. Aspartoacylase catalyzes hydrolysis of N-acetyl-l-aspartate to aspartate and acetate in the vertebrate brain.